2-hydroxycinnamic acid
Rattus norvegicus, Comparative Toxicogenomics Database, MeSH C085894

Effects on cell and tissue processes:
- [[Dietary Sucrose co-treated with lard] affects metabolic process] which results in increased abundance of 2-hydroxycinnamic acid, in Serum (PMID 32581811)
- nuciferine inhibits the reaction [[[Dietary Sucrose co-treated with lard] affects metabolic process] which results in increased abundance of 2-hydroxycinnamic acid], in Serum (PMID 32581811)
